Spiperone
Macaca mulatta, Comparative Toxicogenomics Database, MeSH D013134

Interactions in context:
- Spiperone binds to and results in decreased activity of DRD3 protein (PMID 10591881)
- [Spiperone binds to and results in decreased activity of DRD3 protein] which affects the susceptibility to Cocaine (PMID 10591881)
